Pathway: L-lysine biosynthesis via DAP pathway
Organism: Rhodopseudomonas palustris (strain HaA2)

Class: Amino-acid biosynthesis

Sub-pathway: (S)-tetrahydrodipicolinate from L-aspartate
Step 4 of 4: 4-hydroxy-tetrahydrodipicolinate reductase, gene dapB (RPB_0435), UniProt Q2J314, EC 1.17.1.8
  (S)-2,3,4,5-tetrahydrodipicolinate + NAD(+) + H2O = (2S,4S)-4-hydroxy-2,3,4,5-tetrahydrodipicolinate + NADH + H(+) [RHEA:35323]
  (S)-2,3,4,5-tetrahydrodipicolinate + NADP(+) + H2O = (2S,4S)-4-hydroxy-2,3,4,5-tetrahydrodipicolinate + NADPH + H(+) [RHEA:35331]
  Location: Cytoplasm
  Function: Catalyzes the conversion of 4-hydroxy-tetrahydrodipicolinate (HTPA) to tetrahydrodipicolinate.
  Evidence for the pathway: by sequence model

Sub-pathway: LL-2,6-diaminopimelate from (S)-tetrahydrodipicolinate (succinylase route)
Step 3 of 3: Succinyl-diaminopimelate desuccinylase, gene dapE (RPB_0676), UniProt Q2J2C3, EC 3.5.1.18
  N-succinyl-(2S,6S)-2,6-diaminopimelate + H2O = (2S,6S)-2,6-diaminopimelate + succinate [RHEA:22608]
  Cofactors: Zn(2+), Co(2+)
  Function: Catalyzes the hydrolysis of N-succinyl-L,L-diaminopimelic acid (SDAP), forming succinate and LL-2,6-diaminopimelate (DAP), an intermediate involved in the bacterial biosynthesis of lysine and meso-diaminopimelic acid, an essential component of bacterial cell walls.
  Evidence for the pathway: by sequence model

Sub-pathway: DL-2,6-diaminopimelate from LL-2,6-diaminopimelate
Step 1 of 1: Diaminopimelate epimerase, gene dapF (RPB_0359), UniProt Q2J390, EC 5.1.1.7
  (2S,6S)-2,6-diaminopimelate = meso-2,6-diaminopimelate [RHEA:15393]
  Location: Cytoplasm
  Function: Catalyzes the stereoinversion of LL-2,6-diaminopimelate (L,L-DAP) to meso-diaminopimelate (meso-DAP), a precursor of L-lysine and an essential component of the bacterial peptidoglycan.
  Evidence for the pathway: by sequence model
